Enzyme: 6-oxohexanoate dehydrogenase
EC 1.2.1.63
Class: Oxidoreductases > Acting on the aldehyde or oxo group of donors > With NAD+ or NADP+ as acceptor
Systematic name: 6-oxohexanoate:NADP+ oxidoreductase

## Reaction
6-oxohexanoate + NADP+ + H2O = adipate + NADPH + 2 H+

## Reactions in KEGG
Adipate semialdehyde + NADP+ + H2O <=> Adipate + NADPH + H+ (R05099)

## Substrates
6-oxohexanoate; NADP+; H2O

## Products
adipate; NADPH; H+

## Pathways
Caprolactam degradation (map00930)
Metabolic pathways (map01100)
Microbial metabolism in diverse environments (map01120)

## Comment
Last step in the cyclohexanol degradation pathway in Acinetobacter sp.

## Orthologs
6-oxohexanoate dehydrogenase (chnE, K19962)

## History
EC 1.2.1.63 created 2000

## References
Davey JF and Trudgill PW. The metabolism of trans-cyclohexan-1,2-diol by an Acinetobacter species. Eur J Biochem 74:115-27 (1977) PMID:856571
Donoghue NA and Trudgill PW. The metabolism of cyclohexanol by Acinetobacter NCIB 9871. Eur J Biochem 60:1-7 (1975) PMID:1261
